MNXR191721: (2R)-4-hydroxy-7-methoxy-3-oxo-3,4-dihydro-2H-1,4-benzoxazin-2-yl beta-D-glucopyranoside beta-D-glucosidase

Reaction: DIMBOA (MNXM1108153) + D-glucose (MNXM1364061) = DIMBOA beta-D-glucoside (MNXM7309) + H2O (WATER)
Mass and charge balanced.
Compounds:
- DIMBOA (MNXM1108153; chebi:18048), C9H9NO5, charge 0, SMILES COC1=CC2=C(C=C1)N(O)C(=O)C(O)O2
- D-glucose (MNXM1364061; chebi:4167), C6H12O6, charge 0, SMILES OC[C@H]1OC(O)[C@H](O)[C@@H](O)[C@@H]1O
- DIMBOA beta-D-glucoside (MNXM7309; chebi:37573), C15H19NO10, charge 0, SMILES COC1=CC2=C(C=C1)N(O)C(=O)[C@@H](O[C@@H]1O[C@H](CO)[C@@H](O)[C@H](O)[C@H]1O)O2
- H2O (WATER; mnx:WATER), H2O, charge 0, SMILES [H]O[H]
EC numbers: 3.2.1.182 (4-hydroxy-7-methoxy-3-oxo-3,4-dihydro-2H-1,4-benzoxazin-2-yl glucoside beta-D-glucosidase)

The same reaction in each source database:
- KEGG R12208 ((2R)-4-hydroxy-7-methoxy-3-oxo-3,4-dihydro-2H-1,4-benzoxazin-2-yl beta-D-glucopyranoside beta-D-glucosidase): DIMBOA-glucoside + H2O <=> DIMBOA + D-Glucose
- Rhea 33975: DIMBOA beta-D-glucoside + H2O = DIMBOA + D-glucose
- ModelSEED rxn45536: H2O + (2R)-4-hydroxy-7-methoxy-3-oxo-3,4-dihydro-2H-1,4-benzoxazin-2-yl beta-D-glucopyranoside = D-Glucose + DIMBOA
